BA regulates glucose homeostasis
Gut microbiota and bile acids: Metabolic interactions and impacts on diabetic kidney disease. Ping Liu, et al. Curr Res Microb Sci. 2024;7(NA). PMC11670419, F2

BA regulates glucose homeostasis. (a) In hepatocytes, bile acids activate the farnesoid pathway, which in turn reduces the production of very low density lipoprotein (VLDL) and triglycerides (TG). The interaction between FGF15/19-FGFR4 enhances SHP expression, leading to increased fatty acid oxidation and maintenance of glucose homeostasis through upregulation of UCP1 and FEBP1. (b) In intestinal cells, activation of FXR by bile acids induces the production of fibroblast growth factor 19 (FGF19/15), which subsequently acts on hepatocytes through the FGFR4 complex to promote fatty acid oxidation. Furthermore, bile acid activation of TGR5 in intestinal L cells can elevate cAMP production, resulting in GLP-1 secretion and enhanced insulin sensitivity. (c) Activation of FXR and TGR5 in pancreatic β cells can also improve insulin secretion and sensitivity and reduce blood glucose levels. (d) Activation of TGR5 in adipose tissue stimulates cAMP production, leading to the synthesis of T3 by type 2 deiodinase (DIO2), which promotes energy metabolism and browning of adipose tissue. This activation also upregulates the expression of UCP-1 and CPT1, enhancing fatty acid oxidation. Additionally, FXR activation induces FGF19/15 to increase PGCα expression, thereby activating mitochondrial fatty acid oxidation and facilitating fat consumption for energy release in the form of heat

Candidate Homo sapiens genes, from OCR of the figure and alias matching: UCP1, FGFR4, FGF19, FABP1, UCP3, DIO2
